MNXR142846: 3 Nitrotyramine transport via diffusion extracellular to periplasm

Reaction: 3-nitrotyramine (MNXM97190) [side 1] = 3-nitrotyramine (MNXM97190) [side 2]
Mass and charge balanced. Transport between compartments.
Compounds:
- 3-nitrotyramine (MNXM97190; chebi:71286), C8H10N2O3, charge 0, SMILES [NH3+]CCC1=CC=C([O-])C([N+](=O)[O-])=C1

The same reaction in each source database:
- BiGG 3ntymex (3 Nitrotyramine transport via diffusion extracellular to periplasm): 3 Nitrotyramine C8H15N2 [periplasm] = 3 Nitrotyramine C8H15N2 [extracellular]
- BiGG EX_3ntym_e (3ntyramine Exchange reaction): 3 Nitrotyramine C8H15N2 [model boundary] = 3 Nitrotyramine C8H15N2 [extracellular]
